MYLK-AS1 (Homo sapiens): relations recorded in Comparative Toxicogenomics Database

MYLK-AS1 is affected by acrylamide [PMID 32763439]; entinostat [PMID 26272509].